(2R)-butan-2-ol + NAD(+) = butan-2-one + NADH + H(+)
Rhea reaction RHEA:88151

Left side:
- (2R)-butan-2-ol: CHEBI:35686; formula C4H10O, charge 0
- NAD(+) [NAD(1−)]: CHEBI:57540; formula C21H26N7O14P2, charge -1; SMILES NC(=O)c1ccc[n+]([C@@H]2O[C@H](COP(=O)([O-])OP(=O)([O-])OC[C@H]3O[C@@H](n4cnc5c(N)ncnc54)[C@H](O)[C@@H]3O)[C@@H](O)[C@H]2O)c1
Right side:
- butan-2-one: CHEBI:28398; formula C4H8O, charge 0; SMILES CCC(C)=O
- NADH [NADH(2−)]: CHEBI:57945; formula C21H27N7O14P2, charge -2; SMILES NC(=O)C1=CN([C@@H]2O[C@H](COP(=O)([O-])OP(=O)([O-])OC[C@H]3O[C@@H](n4cnc5c(N)ncnc54)[C@H](O)[C@@H]3O)[C@@H](O)[C@H]2O)C=CC1
- H(+) [hydron]: CHEBI:15378; formula H, charge 1; SMILES [H+]
Status: approved, chemically balanced.
Specific form of: a secondary alcohol + NAD(+) = a ketone + NADH + H(+) (RHEA:10740)

Literature: PMID:1618764, PMID:2738060
